Organism: Syntrophobacter fumaroxidans (strain DSM 10017 / MPOB)

Member: Glucose-6-phosphate isomerase, gene pgi (Sfum_3591), UniProt A0LPA9, EC 5.3.1.9
  alpha-D-glucose 6-phosphate = beta-D-fructose 6-phosphate [RHEA:11816]
  Location: Cytoplasm
  Function: Catalyzes the reversible isomerization of glucose-6-phosphate to fructose-6-phosphate.
  Evidence for the pathway: by sequence model

Pathway: gluconeogenesis (carbohydrate biosynthesis) in Syntrophobacter fumaroxidans (strain DSM 10017 / MPOB).
